S-GERANYLGERANYL-PROTEIN (cpd28134) in ModelSEED biochemistry

formula C23H38NOR2S, charge 1; SMILES *[NH2+][C@@H](CSC/C=C(\C)CC/C=C(\C)CC/C=C(\C)CCC=C(C)C)C(*)=O

Synonyms: S-geranylgeranyl-L-cysteine residue; S-geranylgeranylcysteine residue; a [protein]-S-geranylgeranyl-L-cysteine

MetaCyc S-GERANYLGERANYL-PROTEIN; ChEBI 86021

Formed in:
- 2 Geranylgeranyl diphosphate + PROT-CYS <=> 2 PPi + 2 S-GERANYLGERANYL-PROTEIN (rxn17647, EC 2.5.1.60)
- Geranylgeranyl diphosphate + PROT-CYS <=> PPi + S-GERANYLGERANYL-PROTEIN (rxn23872, EC 2.5.1.59, 2.5.1.60)